MNXR151246: 2-keto-4-methylthiobutyrate transamination

Reaction: 4-methylsulfanyl-2-oxobutanoate (MNXM276) + L-tryptophan (MNXM741553) = indole-3-pyruvate (MNXM315) + L-methionine (MNXM738804)
Mass and charge balanced.
EC numbers: 2.6.1.-; 2.6.1.27 (tryptophan transaminase)

The same reaction in each source database:
- BiGG UNK6 (2-keto-4-methylthiobutyrate transamination): L-Methionine + Indolepyruvate C11H8NO3 = L-Tryptophan + 2-keto-4-methylthiobutyrate
- KEGG R12055 (L-methionine:indole-3-pyruvic acid aminotransferase): L-Methionine + Indolepyruvate <=> 4-Methylthio-2-oxobutanoic acid + L-Tryptophan
- MetaCyc RXN-14685: L-tryptophan + 4-(methylsulfanyl)-2-oxobutanoate <=> (indol-3-yl)pyruvate + L-methionine
- ModelSEED rxn11348 (Aminotransferase; rll_589): L-Methionine + Indolepyruvate = L-Tryptophan + 4-methylthio 2-oxobutyrate
